Target: PLA2G4D
Organism: Homo sapiens
Identifier: Q86XP0
Protein name: Cytosolic phospholipase A2 delta

Regulation collected from pathway and interaction resources:
Signalling regulators without a cited paper, each activates PLA2G4D: MAPK1, MAPK3 [Wang]
AR (Androgen receptor) regulates transcription of PLA2G4D [HTRIdb; PMID 20610535]

Intercellular roles and location: intracellular, receptor